MNXR109467: R05303

Reaction: S-adenosyl-L-homocysteine (MNXM1102167) + H(+) (MNXM1) + cephamycin C (MNXM8386) = S-adenosyl-L-methionine (MNXM1363767) + 7a-Hydroxy-o-carbamoyl-deacetylcephalosporin C (MNXM5030)
Mass and charge balanced.
Compounds:
- S-adenosyl-L-homocysteine (MNXM1102167; chebi:57856), C14H20N6O5S, charge 0, SMILES NC1=NC=NC2=C1N=CN2[C@@H]1O[C@H](CSCC[C@H]([NH3+])C(=O)[O-])[C@@H](O)[C@H]1O
- H(+) (MNXM1; mnx:PROTON), H, charge 1, SMILES [H+]
- cephamycin C (MNXM8386; chebi:3543), C16H22N4O9S, charge 0, SMILES CO[C@@]1(NC(=O)CCC[C@@H](N)C(=O)O)C(=O)N2C(C(=O)O)=C(COC(N)=O)CS[C@@H]21
- S-adenosyl-L-methionine (MNXM1363767; chebi:59789), C15H23N6O5S, charge 1, SMILES C[S+](CC[C@H]([NH3+])C(=O)[O-])C[C@H]1O[C@@H](N2C=NC3=C2N=CN=C3N)[C@H](O)[C@@H]1O
- 7a-Hydroxy-o-carbamoyl-deacetylcephalosporin C (MNXM5030; chebi:2286), C15H20N4O9S, charge 0, SMILES NC(=O)OCC1=C(C(=O)O)N2C(=O)[C@@](O)(NC(=O)CCC[C@@H](N)C(=O)O)[C@H]2SC1

The same reaction in each source database:
- KEGG R05303: Cephamycin C + S-Adenosyl-L-homocysteine <=> 7a-Hydroxy-O-carbamoyl-deacetylcephalosporin C + S-Adenosyl-L-methionine
- MetaCyc RXN-8812: S-adenosyl-L-methionine + 7-alpha-hydroxy-O-carbamoyl-deacetylcephalosporin C => H+ + cephamycin C + S-adenosyl-L-homocysteine
- ModelSEED rxn03615 (R05303): S-Adenosyl-L-methionine + 7a-Hydroxy-o-carbamoyl-deacetylcephalosporin C = S-Adenosyl-homocysteine + H+ + Cephamycin C
